Dyrk1a (dual-specificity tyrosine phosphorylation regulated kinase 1a)
Mus musculus, PhosphoSitePlus regulatory sites

Protein type: EC 2.7.12.2; KINASE; Kinase, protein; Protein kinase, CMGC; Protein kinase, dual-specificity (non-receptor)
UniProt: Q61214

Modified sites with a known effect (2):
- Y145 phosphorylation: DGYDDDNyDYIVKNG | function: intracellular localization | process: cell cycle regulation; cell differentiation, altered | PMID 21878370
- Y147 phosphorylation: YDDDNYDyIVKNGEK | function: intracellular localization | process: cell cycle regulation; cell differentiation, altered | PMID 21878370
